CP 199331
Homo sapiens, Comparative Toxicogenomics Database, MeSH C122099

Interactions in context:
- [CP 199331 binds to and results in decreased activity of CYSLTR1 protein] which affects the abundance of Calcium (PMID 10509933)
